Organism: Rhizorhabdus wittichii (strain DSM 6014 / CCUG 31198 / JCM 15750 / NBRC 105917 / EY 4224 / RW1) (Sphingomonas wittichii)

Member: Anhydro-N-acetylmuramic acid kinase, gene anmK (Swit_1512), UniProt A5V6F9, EC 2.7.1.170
  1,6-anhydro-N-acetyl-beta-muramate + ATP + H2O = N-acetyl-D-muramate 6-phosphate + ADP + H(+) [RHEA:24952]
  Evidence for the pathway: by sequence model

Pathway: peptidoglycan recycling (cell wall biogenesis) in Rhizorhabdus wittichii (strain DSM 6014 / CCUG 31198 / JCM 15750 / NBRC 105917 / EY 4224 / RW1) (Sphingomonas wittichii).
